Reaction catalysed:
- 2-nitrophenol + 2 NADPH + O2 + 2 H(+) = catechol + nitrite + 2 NADP(+) + H2O
Rhea reactions: 2-nitrophenol + 2 NADPH + O2 + 2 H(+) = catechol + nitrite + 2 NADP(+) + H2O (RHEA:19457)
Cofactors recorded on its proteins: FAD (1), heme b (1)
Pathways recorded on its proteins:
- Aromatic compound metabolism (1)

Swiss-Prot proteins (1 in 1 organisms):
- Alcaligenes sp. (strain NyZ215): onpA (A7KS54)

This is EC 1.14.13.31, 2-nitrophenol 2-monooxygenase.
Other names: nitrophenol oxygenase; OnpA
Class: Oxidoreductases (EC 1.-.-.-) > Acting on paired donors, with incorporation or reduction of molecular oxygen. The oxygen incorporated need not be derived from O2 (EC 1.14.-.-) > With NADH or NADPH as one donor, and incorporation of one atom of oxygen (EC 1.14.13.-)
Comments:
- Involved in the metabolism of nitro-aromatic compounds by bacteria.
- The enzyme contains a cytochrome b5 domain that is involved in the reaction, and binds FAD and heme b.
